Candidate Homo sapiens genes, from OCR of the figure and alias matching: SMO, GC, PTCH1

Caption: Structure of Primary Cilium: The primary cilium contains microtubule bundles (9 doublets arrayed as a cylindrical structure) that are nucleated from the basal body. The microtubule bundles are enclosed in a ciliary membrane that is continuous, but distinct, from the plasma membrane. At the base of the cilium are transition fibers localized in the transition zone. This transition zone is known to restrict passive diffusion of proteins in and out of the cilium. Kinesin 2 moves the IFT complex and its ‘cargo’ (e.g. Gli, Ptch and Smo) towards the plus-end of microtubules (ciliary tip). Dynein 2 moves the IFT complex and its ‘cargo’ towards the minus-end of microtubules (cell body).Hh Regulation: In the absence of Hh (left side) Gli protein is converted to its repressor form (GliR). Also in the absence of Hh, Ptch1 is localized to the ciliary membrane and Smo is kept out of the cilium. In the presence of Hh (right side) Gli protein levels increase in the cilium and Gli is processed into the activator form (GliA) for transport out of the cilium and into the nucleus where it activates Hh target genes. In the presence of Hh, Ptch1 moves out of the cilium and Smo moves into the cilium where it promotes formation of the activator form of Gli (GliA).
Paper: Molecular Pathways: The Role of Primary Cilia in Cancer Progression and Therapeutics with a Focus on Hedgehog Signaling. Nadia B. Hassounah, et al. Clin Cancer Res. ;18(9):2429-2435. PMC3738179, F1
Pathway figure: Molecular Pathways: The Role of Primary Cilia in Cancer Progression and Therapeutics with a Focus on Hedgehog Signaling
